SARM1: innate immunity interactions
Curated in InnateDB. Organism: Homo sapiens.

Complex of 11 interactors (physical association). anti tag coimmunoprecipitation, epithelial cell, embryonic kidney cell line, PMID 21903422
SARM1 interacts with UXT (physical association). anti tag coimmunoprecipitation, epithelial cell, embryonic kidney cell line, PMID 24021647
SARM1 physically interacts with RS1 (physical interaction). affinity chromatography technology, retina, PMID 17804407
TICAM1 physically interacts with SARM1 (physical interaction). coimmunoprecipitation, mononuclear cell, peripheral blood, PMID 16964262; anti tag coimmunoprecipitation, kidney cell line, PMID 16964262; two hybrid, PMID 16964262